2-hydroxy-4-carboxypyrimidine (cpd21871) in ModelSEED biochemistry

formula C5H3N2O3, charge -1, mass 140.0; SMILES O=C([O-])c1cc[nH]c(=O)n1; InChIKey OEPPJKDEBZBNNG-UHFFFAOYSA-M

MetaCyc 2-HYDROXY-4-CARBOXYPYRIMIDINE

Formed in:
- Uracil => 2-hydroxy-4-carboxypyrimidine (rxn24029)
- 2-amino-4-carboxypyrimidine => 2-hydroxy-4-carboxypyrimidine (rxn24125)